Pathway figure: Specific and non-specific mechanisms of oligodendrocyte injury
Paper: Molecular Mechanisms of Oligodendrocyte Injury in Multiple Sclerosis and Experimental Autoimmune Encephalomyelitis. Jilpa Patel, et al. Int J Mol Sci. 2012;13(8):10647-10659. PMC3431883, F2

Caption: Specific and non-specific mechanisms of oligodendrocyte injury. (A) T cell-mediated cytotoxicity. This type of injury involves cell surface receptors, direct cell-cell interactions, and T cell-derived cytokines and molecules; (B) Antibody-mediated cytotoxicity. Self-reactive antibody causes activation of complement on the cell surface (C5-9 membrane complex) of oligodendrocytes, which in turn leads to pore formation and cell damage; (C) Macrophage-mediated cytotoxicity. Macrophages recruited to the inflammatory lesion release a number of diffusable molecules that can cause cell membrane damage and/or trigger injurious cell signaling; (D) Oxidative and endoplasmic reticulum stress. Intracellular metabolic perturbations lead to stress reactions and caspase activation in the abscence of a direct immune assault. ER is endoplasmic reticulum; GlutR is glutamate receptor; Mϕ is Macrophage; Oli is Oligodendrocyte; Sm/cer is sphingomyelinase/ceramide pathway.
